Reaction: ATP + Riboflavin <-> ADP + Riboflavin-5-phosphate (SABIO-RK)

Arabidopsis thaliana: riboflavin kinase (EC 2.7.1.26), FHY (Q84MD8). Source: An FMN hydrolase is fused to a riboflavin kinase homolog in plants (PMID 16183635).
  ATP + Riboflavin => ADP + Riboflavin-5-phosphate; cofactor Mg2+; rate law Michaelis-Menten; recombinant; pH 7.5, 30 °C; concentration(ATP) 0.003 M, kcat/Km(Riboflavin) 4.07e+07 ± 3.8e+06 M^-1 s^-1, concentration(Riboflavin) 0 to 1e-06 M, Km(Riboflavin) 1.03e-08 ± 9e-10 M, concentration(Mg2+) 0.015 M, kcat 0.419 ± 0.013 s^-1
  ATP + Riboflavin => Riboflavin-5-phosphate + ADP; cofactor Mg2+; rate law Michaelis-Menten; recombinant; pH 7.5, 30 °C; concentration(Mg2+) 0.015 M, Km(Riboflavin) 1.52e-08 ± 2e-10 M, kcat/Km(Riboflavin) 3.84e+07 ± 6e+05 M^-1 s^-1, kcat 0.583 ± 0.005 s^-1, concentration(Riboflavin) 0 to 1e-06 M, concentration(ATP) 0.003 M
  ATP + Riboflavin => ADP + Riboflavin-5-phosphate; cofactor Mg2+; concentration(ATP) 0.003 M, kcat 0.113 ± 0.005 s^-1, concentration(Mg2+) 0.015 M, kcat/Km(Riboflavin) 1.59e+07 ± 7e+05 M^-1 s^-1, concentration(Riboflavin) 0 to 1e-06 M, Km(Riboflavin) 7.1e-09 ± 1e-10 M
  Riboflavin + ATP => Riboflavin-5-phosphate + ADP; cofactor Mg2+; rate law Michaelis-Menten; recombinant; pH 7.5, 30 °C; concentration(Riboflavin) 1e-06 M, kcat 0.443 ± 0.01 s^-1, kcat/Km(ATP) 2.22e+05 ± 1.5e+04 M^-1 s^-1, concentration(ATP) 0 to 0.003 M, Km(ATP) 2e-06 ± 1.3e-07 M, concentration(Mg2+) 0.015 M
  ATP + Riboflavin => Riboflavin-5-phosphate + ADP; cofactor Mg2+; kcat/Km(ATP) 7.23e+04 ± 9900 M^-1 s^-1, Km(ATP) 1.91e-06 ± 2.3e-07 M, concentration(ATP) 0 to 0.003 M, concentration(Riboflavin) 1e-06 M, concentration(Mg2+) 0.015 M, kcat 0.138 ± 0.009 s^-1